Pathway figure: Integrating proteomic and clinical data to discriminate major psychiatric disorders: Applications for major depressive disorder, bipolar disorder, and schizophrenia
Paper: Integrating proteomic and clinical data to discriminate major psychiatric disorders: Applications for major depressive disorder, bipolar disorder, and schizophrenia. Dongyoon Shin, et al. Clin Transl Med. 2022 Jun;12(6):e929. PMC9235346, F3
Automatic matches of the figure's words to Homo sapiens gene names (unchecked): CP, CTSS, CFB, TFPI, SERPIND1, GPR37, NPC2, TF, MBL2, CETP, TH

Caption: Integrated protein networks and associated canonical pathways for proteins in MPM models. Integrated protein networks and the corresponding canonical pathways were generated. Two networks with network score ≥20 were integrated. For edge information, direct and indirect interactions are presented by solid and dashed lines, respectively. Canonical pathways associated with proteins in the network are presented as dotted lines (light pink). Regarding node information, shapes signify the molecular class of proteins defined in the legend, and colours surrounding the nodes represent expression patterns for each disease type. Overlapping proteins between MPM models are denoted by an asterisk. Each protein is presented as a gene name and the corresponding protein entry in parentheses. Alterations in protein expression are presented as fold‐change for each disease type. MDD, major depressive disorder; BD, bipolar disorder; SCZ, schizophrenia; CP, canonical pathway; MPM, multiprotein marker
